Regulon: SMb20014 regulon
Species: Rhizobium sp. NGR234
Database: RegPrecise 3
Biological process: Sugar utilization
Regulator family: LacI
Regulator locus tag: NGR_b02600
Regulog: SMb20014 - Rhizobiales
Regulator type: Transcription factor
Regulation mode: repressor
Size: 6 genes in 1 operons
Method: comparative genomics reconstruction; positions are relative to the first gene's start codon

Regulated operons:
- SMc20018-SMc20017-SMb20016-SMb20015-SMb20014-SMb0013. Site: CATTGAAATCGATTACATTT at -59 (score 6.1). Genes: SMc20018 (NGR_b02560): Sugar ABC transporter, substrate-binding protein; SMc20017 (NGR_b02570): Sugar ABC transporter, ATP-binding protein; SMb20016 (NGR_b02580): Sugar ABC transporter, inner membrane protein; SMb20015 (NGR_b02590): Sugar ABC transporter, inner membrane protein; SMb20014 (NGR_b02600): Transcriptional regulator, LacI family; SMb0013 (NGR_b02610): Dehydrogenase, putative.
